Replication fork stability by chromatin assembly
Regulation of Replication Fork Advance and Stability by Nucleosome Assembly. Felix Prado, et al. Genes (Basel). 2017 Feb;8(2):49. PMC5333038, F2

Replication fork stability by chromatin assembly. Defective nucleosome assembly in yeast by a deficit in the pool of newly synthesized histones, or a lack of the H3K56Ac/CAF1/Rtt106 histone deposition pathway (symbolized by a dashed red arrow) causes replication fork breakage and its rescue by homologous recombination [,]. Uncoupling DNA synthesis from histone deposition might expose ssDNA fragments to nucleases, impair the process of Okazaki fragment maturation or alter the correct distribution of cohesins, leading to DNA breaks.
